Reaction: a (2E)-10-methylundec-2-enoyl-[acp] + H2O = a (3R)-3-hydroxy-10-methylundecanoyl-[acp]
Mass and charge balanced.
Compounds:
- a (2E)-10-methylundec-2-enoyl-[acp] (MNXM1133776; metacycM:10-Methyl-Undec-2-enoyl-ACPs), C26H45N3O9PS*2, charge -1, SMILES [*]N[C@@H](COP(=O)([O-])OCC(C)(C)[C@@H](O)C(=O)NCCC(=O)NCCSC(=O)/C=C/CCCCCCC(C)C)C([*])=O
- H2O (WATER; mnx:WATER), H2O, charge 0, SMILES [H]O[H]
- a (3R)-3-hydroxy-10-methylundecanoyl-[acp] (MNXM1133864; metacycM:3-Hydroxy-10-Methylundecanoyl-ACPs), C26H47N3O10PS*2, charge -1, SMILES [*]N[C@@H](COP(=O)([O-])OCC(C)(C)[C@@H](O)C(=O)NCCC(=O)NCCSC(=O)C[C@H](O)CCCCCCC(C)C)C([*])=O

The same reaction in each source database:
- MetaCyc: a (3R)-3-hydroxy-10-methylundecanoyl-[acp] => a (2E)-10-methylundec-2-enoyl-[acp] + H2O

Names: 3-hydroxyacyl-[acyl-carrier-protein] dehydratase
EC numbers: 4.2.1.59 (3-hydroxyacyl-[acyl-carrier-protein] dehydratase)
Source identifiers: MetaCyc RXN-21692
MetaNetX MNXR193338
